Curated chemical-gene interactions, Comparative Toxicogenomics Database
Organism: Rattus norvegicus

The compound binds to protein:
- Chrm1 (PMID 2606156)

Interactions in context:
- Tacrine inhibits the reaction [the compound binds to CHRM1 protein] (PMID 2606156)

Compound: telenzepine (MeSH C046338)
